MNXR202601: reaction in the MetaNetX namespace

Reaction: UDP (MNXM1102128) + N-acetyl-1-seleno-beta-D-glucosamine (MNXM1379607) + H(+) (MNXM1) + phosphate (MNXM9) = UDP-N-acetyl-alpha-D-glucosamine (MNXM1104529) + selenophosphate (MNXM1339) + H2O (WATER)
Mass and charge balanced.
Compounds:
- UDP (MNXM1102128; chebi:58223), C9H11N2O12P2, charge -3, SMILES O=C1C=CN([C@@H]2O[C@H](COP(=O)([O-])OP(=O)([O-])[O-])[C@@H](O)[C@H]2O)C(=O)N1
- N-acetyl-1-seleno-beta-D-glucosamine (MNXM1379607; chebi:195547), C8H14NO5Se, charge -1, SMILES CC(=O)N[C@@H]1[C@@H](O)[C@H](O)[C@@H](CO)O[C@H]1[Se-]
- H(+) (MNXM1; mnx:PROTON), H, charge 1, SMILES [H+]
- phosphate (MNXM9; chebi:43474), HO4P, charge -2, SMILES [H]OP(=O)([O-])[O-]
- UDP-N-acetyl-alpha-D-glucosamine (MNXM1104529; chebi:57705), C17H25N3O17P2, charge -2, SMILES CC(=O)N[C@H]1[C@@H](OP(=O)([O-])OP(=O)([O-])OC[C@H]2O[C@@H](N3C=CC(=O)NC3=O)[C@H](O)[C@@H]2O)O[C@H](CO)[C@@H](O)[C@@H]1O
- selenophosphate (MNXM1339; chebi:16144), O3PSe, charge -3, SMILES [O-]P([O-])([O-])=[Se]
- H2O (WATER; mnx:WATER), H2O, charge 0, SMILES [H]O[H]

The same reaction in each source database:
- Rhea 77159: selenophosphate + UDP-N-acetyl-alpha-D-glucosamine + H2O = N-acetyl-1-seleno-beta-D-glucosamine + UDP + phosphate + H(+)
